ARL5B: innate immunity interactions
Curated in InnateDB. Organism: Homo sapiens.

- ARL5B interacts with POLR2F (transcriptional regulation; ARL5B dna). chromatin immunoprecipitation assay, lymphocyte, Burkitt lymphoma cell line, PMID 23994473